Curated chemical-gene interactions, Comparative Toxicogenomics Database
Organism: Rattus norvegicus

Effects on cell and tissue processes:
- the compound inhibits the reaction [pyrene results in increased positive regulation of apoptotic process], in Hepatocytes (PMID 31368503)
- the compound inhibits the reaction [pyrene results in increased positive regulation of exosomal secretion], in Hepatocytes (PMID 31368503)

Compound: ethyl (5-(diethylglycyl)-10,11-dihydro-5H-dibenzo(b,f)azepin-3-yl)carbamate (MeSH C000611514)
